Thiorphan
Mus musculus, Comparative Toxicogenomics Database, MeSH D015244

Thiorphan affects the metabolism of protein:
- Agt (PMID 27649628)

Thiorphan results in decreased activity of protein:
- Mme (PMID 3519939)

Interactions in context:
- ACE2 protein affects the reaction [[[Lisinopril co-treated with Thiorphan co-treated with N-benzyloxycarbonylprolylprolinal] affects the metabolism of AGT protein] which results in decreased abundance of angiotensin I (1-7)] (PMID 27649628)
- [Lisinopril co-treated with Thiorphan] affects the metabolism of AGT protein (PMID 27649628)
- [[Lisinopril co-treated with Thiorphan] affects the metabolism of AGT protein] which results in decreased abundance of angiotensin I (1-7) (PMID 27649628)
- [Lisinopril co-treated with Thiorphan co-treated with N-benzyloxycarbonylprolylprolinal] affects the metabolism of AGT protein (PMID 27649628)
- [[Lisinopril co-treated with Thiorphan co-treated with N-benzyloxycarbonylprolylprolinal] affects the metabolism of AGT protein] which results in decreased abundance of angiotensin I (1-7) (PMID 27649628)
- S 17092-1 promotes the reaction [Thiorphan inhibits the reaction [AGT protein results in increased abundance of angiotensin I (1-7)]] (PMID 31786979)
- [Thiorphan affects the metabolism of AGT protein] which results in decreased abundance of angiotensin I (1-7) (PMID 27649628)
- Thiorphan inhibits the reaction [AGT protein results in increased abundance of angiotensin I (1-7)] (PMID 31786979)
- Thiorphan inhibits the reaction [[Lisinopril affects the metabolism of AGT protein] which results in increased abundance of angiotensin I (1-7)] (PMID 27649628)
- Thiorphan promotes the reaction [S 17092-1 inhibits the reaction [AGT protein results in increased abundance of angiotensin I (1-7)]] (PMID 31786979)
